Reaction: ubiquinol-2 (MNXM13204) + NADP(+) (MNXM5) = 6-decylubiquinone (MNXM4414) + NADPH (MNXM738702)
Not balanced or not checked.

The same reaction in each source database:
- ModelSEED: NADPH + Decylubiquinone = NADP + 3 H+ + ubiquinol-2

Names: quinone reductase; DT-diaphorase; NAD(P)H dehydrogenase; NAD(P)H dehydrogenase (quinone); NAD(P)H menadione reductase; NAD(P)H-quinone dehydrogenase; NAD(P)H-quinone oxidoreductase; NAD(P)H2 dehydrogenase (quinone); NAD(P)H: (quinone-acceptor)oxidoreductase; NAD(P)H: menadione oxidoreductase; NAD(P)H:(quinone-acceptor) oxidoreductase; NAD(P)H:quinone oxidoreductase; NADH-menadione reductase; NQO1; NQOR-RXN.c.metaexp.CPD-7248_NADP_NADPH_QH2; QR1; dehydrogenase, reduced nicotinamide adenine dinucleotide (phosphate, quinone); diaphorase; flavoprotein NAD(P)H-quinone reductase; menadione oxidoreductase; menadione reductase; naphthoquinone reductase; p-benzoquinone reductase; phylloquinone reductase; reduced NAD(P)H dehydrogenase; reduced nicotinamide-adenine dinucleotide (phosphate) dehydrogenase; viologen accepting pyridine nucleotide oxidoreductase; vitamin K reductase; vitamin-K reductase; NQOR-RXN.d.metaexp.CPD-7248_NADP_NADPH_QH2
EC numbers: 1.6.5.2 (NAD(P)H dehydrogenase (quinone))
Source identifiers: ModelSEED rxn36830, ModelSEED rxn36908
MetaNetX MNXR182069
